inositol-phosphoryl-D-ceramide (cpd16811) in ModelSEED biochemistry

Formed in:
- Ceramide + 1-Phosphatidyl-myo-inositol <=> inositol-phosphoryl-D-ceramide (rxn12858)
Consumed in:
- GDP-mannose + inositol-phosphoryl-D-ceramide <=> GDP + mannose-inositol-P-D-ceramide (rxn12882)
- 1,2-Diacyl-sn-glycerol + inositol-phosphoryl-D-ceramide <=> Ceramide + 1-Phosphatidyl-myo-inositol (rxn13015)
- H2O + inositol-phosphoryl-D-ceramide <=> Ceramide + Inositol 3-phosphate (rxn13017)